# aminopropylcadaverine biosynthesis (PW002039)

Organism: Escherichia coli K-12 MG1655
Source: ECMDB

## Reactions of these enzymes among the pathway's metabolites
1. L-Lysine => Cadaverine + Carbon dioxide (PMID 22102590); enzyme: Lysine decarboxylase, constitutive (ldcC), Lysine decarboxylase, inducible (cadA)
2. Cadaverine + Decarboxy-SAM => Aminopropylcadaverine + 5'-Methylthioadenosine + Hydrogen Ion; enzyme: Spermidine synthase (speE)
3. L-Lysine => Cadaverine (PW_R002535); enzyme: Lysine decarboxylase, inducible (cadA)

## Proteins
Lysine decarboxylase, constitutive (ldcC, b0186, P52095); Lysine decarboxylase, inducible (cadA, b4131, P0A9H3); Spermidine synthase (speE, b0121, P09158)

## Metabolites
5'-Methylthioadenosine; Aminopropylcadaverine; Cadaverine; Carbon dioxide; Decarboxy-SAM; Hydrogen ion; L-Lysine